A drug

[Properties]
  Component: Bacitracin zinc, Neomycin sulfate, Polymixin B sulfate

[Efficacy]
  Antibiotic (topical)

[Diseases]
  Blepharitis

The drug described above: Bacitracin zinc, neomycin sulfate and polymixin B sulfate
KEGG drug D02531
Also called: Neosporin (TN)

[Classification]
  USP drug classification > Ophthalmic Agents > Ophthalmic Agents, Combinations > Bacitracin Zinc/ Neomycin/ Polymyxin B Sulfate
  Antimicrobials > Antibacterials > Protein biosynthesis inhibitor > Aminoglycoside

[Comment]
  Fradiomycin sulfate B (R1 = -H, R2 = -CH2NH2)
  Fradiomycin sulfate C (R1 = -CH2NH2, R2 = -H)
  Product: D02531<US>

[Cross-references]
  PubChem: 47205809
